ML-SA1 compound
organism not stated, Comparative Toxicogenomics Database, MeSH C000599935

Interactions in context:
- ML-SA1 compound binds to and results in increased activity of MCOLN1 protein (PMID 28779020, 30295876)

Effects on cell and tissue processes:
- ML-SA1 compound inhibits the reaction [PIKFYVE gene mutant form results in decreased phagosome acidification], in Macrophages (PMID 30295876)
